Drug: Benzyl hydroxybenzoate
KEGG drug D07518
Also called: Benzylparaben; Nisapulvol (TN)

## Properties
* Formula: C14H12O3
* Exact mass: 228.0786
* Mol weight: 228.2433

## Efficacy
* Antiseptic, Desinfectant

## Comment
* Same as: C14393

## Cross-references
* CAS: 94-18-8
* PubChem: 51091841
* ChEBI: 34571
* LigandBox: D07518
* NIKKAJI: J61.591I
